Caption: Predicted analysis of the mechanism by which the photosynthesis rate is reduced. (a) In normal condition, RuBisCO activase removes the RuBP from RuBisCO and photosynthesis is not affected. (b) During drought stress, RuBisCO activase and ATP-dependent zinc metalloprotease are downregulated and CA1P (2-carboxyarabinitol 1 phosphate, a potent inhibitor of RuBisCO) is upregulated; thus no removal of RuBP from RuBisCO occurs, and with that the Calvin cycle and pentose phosphate pathway (PPP) enzymes are downregulated which ultimately results in reduced level photosynthesis and retarded growth.
Paper: Leaf Proteome Analysis Reveals Prospective Drought and Heat Stress Response Mechanisms in Soybean. Aayudh Das, et al. Biomed Res Int. 2016;2016:6021047. PMC4808539, F13
Pathway figure: Predicted analysis of the mechanism by which the photosynthesis rate is reduced
